cepharanthine
Chlorocebus aethiops, Comparative Toxicogenomics Database, MeSH C006947

Effects on cell and tissue processes:
- cepharanthine results in decreased viral life cycle, in Vero Cells (PMID 32149769)
